Text mining of the figure suggests these Homo sapiens genes: GNAT2, CACFD1, TNFSF14, GNAI1, FOSB, AGL, TFAP2A, JUN, FOS, GNAI3, FOSL2, GNAT3, JUND, JUNB, XRN1, GNAZ, GNAT1, GNAI2, FOSL1, GNAO1

Caption: Arrows indicate activation. All homologs of the regulators involved in the photoperiod pathway are listed in . Numbers represent the members of the corresponding genes identified in the chrysanthemum transcriptome.
Paper: Whole-Transcriptome Analysis of Differentially Expressed Genes in the Vegetative Buds, Floral Buds and Buds of Chrysanthemum morifolium . Hua Liu, et al. PLoS One. 2015;10(5):e0128009. PMC4444331, F7
Pathway figure: Whole-Transcriptome Analysis of Differentially Expressed Genes in the Vegetative Buds, Floral Buds and Buds of Chrysanthemum morifolium
